Level of organisation: Cellular
Component: process signaling (GO:0023052), object aryl hydrocarbon receptor (PR:000003858), action increased
Downstream events: Changes/Inhibition, Cellular Homeostasis and Apoptosis; N/A, Hepatotoxicity, Hepatopathy, including a constellation of observable effects; Alterations, Cellular proliferation / hyperplasia; Formation, Hepatocellular and Bile duct tumors
Taxa (evidence): Rattus sp. ABTC 42503 (high), mouse (high)

Name: Activation, Long term AHR receptor driven direct and indirect gene expression changes
Key event 165, AOP-Wiki

Part of:
- Sustained AhR Activation leading to Rodent Liver Tumours (AOP 41, as molecular initiating event)

How it works:
MIE: Macromolecular Interactions and Sustained Ligand-Activation of Transcription
Insight into sustained AHR activation is provided by examining the induction of ethoxyresorufin-O,O-deethylase in liver by three DLCs at three different time points (NTP, 2006a; NTP, 2006b; NTP, 2006c). Plots of the fractional or normalized ethoxyresorufin-O,O- deethylase response from three NTP cancer bioassays are shown in the plots on the left of Fig. 2. Induction of ethoxyresorufin-O,O- deethylase is easily measured and serves as a biomarker of CYP1A1 gene expression. The dose term on the x-axis is the area under the curve (AUC) of liver concentration. The normalized ethoxyresorufin-O,O-deethylase response on the y-axis is similar at 14, 31 and 53 weeks (Left column of Fig. 2). The plots for 31 weeks and 53 weeks are shifted to the right given the dose term on the x-axis is the AUC of hepatic concentration of the three chemicals, TCDD, 4-PeCDF and PCB-126. To obtain a measure of sustained AHR activation, the fractional ethoxyresorufin-O,O- deethylase response is multiplied by the number of weeks. Hence, a fractional response of 50% at 14 weeks would be a sustained AHR activation index of 7. The sustained AHR activation index is plotted versus the AUC of hepatic toxic equivalents (TEQ) for all three chemicals calculated using TEF values of 1.0, 0.3 and 0.1 for TCDD, 4-PeCDF and PCB-126 respectively (Van den Berg et al., 2006) (Fig. 2, right column). The sustained AHR activation index shows a strong relationship to the AUC of hepatic TEQ and thus the sustained AHR activation index reflects the dose, potency and duration of DLCs in the liver.
Dose-response modeling can be performed using the sustained AHR activation index as the dose term and the measures of the various KEs or biomarkers as the response. Fig. 4 shows an example in which the well-known Hill dose-response model was used. One of the model parameters is the ED50 or EC50 value e in other words, the effective dose or concentration sufficient to produce a 50% of the maximal response. This parameter is also called the half- maximal dose. When this measure of sustained AHR activation is used, the ESA50 denotes the level of sustained AHR activation required for a half-maximal response.
Please also see Becker, R.A., Patlewicz, G., Simon, T.W., Rowlands, J.C., Budinsky, R.A. 2015. The adverse outcome pathway for rodent liver tumor promotion by sustained activation of the aryl hydrocarbon receptor. Regul. Toxicol. Pharmacol. 73, 172-190: PMID: 26145830. The file is open access.

How it is measured or detected:
Dose-response modeling can be performed using the sustained AHR activation index as the dose term and the measures of the various KEs or biomarkers as the response. Figure 3 shows an example in which the well-known Hill dose-response model was used. One of the model parameters is the ED50 or EC50 value e in other words, the effective dose or concentration sufficient to produce a 50% of the maximal response. This parameter is also called the half- maximal dose. When this measure of sustained AHR activation is used, the ESA50 denotes the level of sustained AHR activation required for a half-maximal response.
Figure 2
Figure 2: Dose-response of CYP1A1 activation measured by EROD as a measure of AHR activation in response to an AUC measure of dose. The AUC is the hepatic concentration multiplied by the time in weeks. The left hand plots show measured EROD from the NTP bioassays in response to chronic dosing of TCDD (top), 4-PeCDF (middle) or PCB-126 (bottom) (NTP, 2006a, 2006b, 2006c). Dose-dependent EROD levels are sustained over time. The right hand plots show the EROD response on normalized to a zero-to-one scale as a measure of AHR activation level.
shows plots of the increase in 7-Ethoxyresorufin-O-deethylase (EROD) versus the area-under-the-curve (AUC) of the hepatic concentration of three dioxin-like chemicals, TCDD, 4-PeCDF and PCB-126 occurring during lifetime dosing. The figure shows corresponding plots of normalized EROD as a measure of AHR activation. In all three cases, the shape of the dose-response remained consistent except that the position along the dose axis increased with increasing time for all three chemicals. This observation indicates that the level of AHR activation remains relatively constant over time with a continuing dose of persistent AHR ligand. A measure of sustained activation (SA) of the AHR can be calculated by multiplying the level of AHR activation observed as fractional CYP1A1 induction by the number of weeks of dosing. SA calculated in this way can be used as a dose surrogate. In order to use the measurements of all three DLCs considered here, their hepatic AUC concentrations were multiplied by their toxic equivalence factors (TEFs) (Van den Berg et al., 2006). SA was plotted against the AUC of hepatic TEQ concentration (Figure 3).
Figure 3: Sustained AHR activation versus the area-under-the-curve of hepatic TEQ. TEQ was calculated for TCDD, PeCDF and PCB126 using TEF values of 1, 0.3 and 0.1 respectively. Data from all three chemicals at 14 weeks are shown with blue markers, those from 31 weeks with green markers and those from 53 weeks with orange markers. Please see narrative for additional details.
The plot shows a consistent pattern that can be fit with a Hill function. The curve is shallower than a first-order Hill plot shown by the Hill coefficient less than one. This shallowness may be due to differences in potency and efficacy at different times, possibly stemming from hepatic sequestration of ligand by CYP1A2, especially for PeCDF, thus decreasing the effective hepatic concentration relative to the measured concentration.

Taxonomic applicability:
At a number of levels of biological organization, differences exist between the human and rodent AHR. Considering toxicodynamics, the human AHR binding affinity is an order of magnitude or more lower than that in rodents that is generally correlated with reduced sensitivity in human hepatocytes relative to rats (Black et al., 2012; Budinsky et al., 2010; Connor and Aylward, 2006). In addition, these species differences include AHR binding affinity, different recruit- ment of co-regulatory proteins, and different patterns of gene regulation (Black et al., 2012; Budinsky et al., 2010; Carlson et al., 2009; Connor and Aylward, 2006; Dere et al., 2011; Flaveny et al., 2010).

References:
Abel, J., Haarmann-Stemmann, T., 2010. An introduction to the molecular basics of aryl hydrocarbon receptor biology. Biol. Chem. 391, 1235e1248. http:// dx.doi.org/10.1515/BC.2010.128.
Andersen, M.E., Preston, R.J., Maier, A., Willis, A.M., Patterson, J., 2014. Dose- response approaches for nuclear receptor-mediated modes of action for liver carcinogenicity: results of a workshop. Crit. Rev. Toxicol. 44, 50e63. http:// dx.doi.org/10.3109/10408444.2013.835785.
Angrish, M.M., Jones, A.D., Harkema, J.R., Zacharewski, T.R., 2011. Aryl hydrocarbon receptor-mediated induction of stearoyl-CoA desaturase 1 alters hepatic fatty acid composition in TCDD-elicited steatosis. Toxicol. Sci. 124, 299e310. http:// dx.doi.org/10.1093/toxsci/kfr226.
Beischlag, T.V., Luis Morales, J., Hollingshead, B.D., Perdew, G.H., 2008. The aryl hydrocarbon receptor complex and the control of gene expression. Crit. Rev. Eukaryot. Gene. Expr. 18, 207e250, 6f28b0540a5e6e63,5ec7b3e06964879d [pii].
Bendall, S.C., Nolan, G.P., 2012. From single cells to deep phenotypes in cancer. Nat. Biotechnol. 30, 639e647. http://dx.doi.org/10.1038/nbt.2283.
Black, M.B., Budinsky, R.A., Dombkowski, A., Lecluyse, E.L., Ferguson, S.S., Thomas, R.S., Rowlands, J.C., 2012. Cross-species comparisons of transcriptomic alterations in human and rat primary hepatocytes exposed to 2,3,7,8- tetrachlorodibenzo-p-dioxin. Toxicol. Sci. 127, 199e215. http://dx.doi.org/ 10.1093/toxsci/kfs069.
Boutros, P.C., Bielefeld, K.A., Pohjanvirta, R., Harper, P.A., 2009. Dioxin-dependent and dioxin-independent gene batteries: comparison of liver and kidney in AHR- null mice. Toxicol. Sci. 112, 245e256 kfp191 [pii] 10.1093/toxsci/kfp191.
Boutros, P.C., Moffat, I.D., Franc, M.A., Tijet, N., Tuomisto, J., Pohjanvirta, R., Okey, A.B., 2004. Dioxin-responsive AHRE-II gene battery: identification by phylogenetic footprinting. Biochem. Biophys. Res. Commun. 321, 707e715.
Boutros, P.C., Yao, C.Q., Watson, J.D., Wu, A.H., Moffat, I.D., Prokopec, S.D., Smith, A.B., Okey, A.B., Pohjanvirta, R., 2011. Hepatic transcriptomic responses to TCDD in dioxin-sensitive and dioxin-resistant rats during the onset of toxicity. Toxicol. Appl. Pharmacol. 251, 119e129. http://dx.doi.org/10.1016/ j.taap.2010.12.010. S0041-008X(10)00467-9 [pii].
Boverhof, D.R., Burgoon, L.D., Tashiro, C., Chittim, B., Harkema, J.R., Jump, D.B., Zacharewski, T.R., 2005. Temporal and dose-dependent hepatic gene expression patterns in mice provide new insights into TCDD-Mediated hepatotoxicity. Toxicol. Sci. 85, 1048e1063.
Boverhof, D.R., Burgoon, L.D., Tashiro, C., Sharratt, B., Chittim, B., Harkema, J.R., Mendrick, D.L., Zacharewski, T.R., 2006. Comparative toxicogenomic analysis of the hepatotoxic effects of TCDD in Sprague Dawley rats and C57BL/6 mice. Toxicol. Sci. 94, 398e416.
Brauze, D., Rawłuszko, A.A., 2012. The effect of aryl hydrocarbon receptor ligands on the expression of polymerase (DNA directed) kappa (Polk), polymerase RNA II (DNA directed) polypeptide A (PolR2a), CYP1B1 and CYP1A1 genes in rat liver. Environ. Toxicol. Pharmacol. 34, 819e825. http://dx.doi.org/10.1016/ j.etap.2012.09.004.
Budinsky, R.A., LeCluyse, E.L., Ferguson, S.S., Rowlands, J.C., Simon, T., 2010. Human and rat primary hepatocyte CYP1A1 and 1A2 induction with 2,3,7,8- tetrachlorodibenzo-p-dioxin, 2,3,7,8-tetrachlorodibenzofuran, and 2,3,4,7,8- pentachlorodibenzofuran. Toxicol. Sci. 118, 224e235 kfq238 [pii] 10.1093/ toxsci/kfq238.
Budinsky, R.A., Schrenk, D., Simon, T., Van den Berg, M., Reichard, J.F., Silkworth, J.B., Aylward, L.L., Brix, A., Gasiewicz, T., Kaminski, N., Perdew, G., Starr, T.B., Walker, N.J., Rowlands, J.C., 2014. Mode of action and dose-response framework analysis for receptor-mediated toxicity: the aryl hydrocarbon receptor as a case study. Crit. Rev. Toxicol. 44, 83e119. http://dx.doi.org/10.3109/ 10408444.2013.835787.
Connor, K.T., Aylward, L.L., 2006. Human response to dioxin: aryl hydrocarbon re- ceptor (AhR) molecular structure, function, and dose-response data for enzyme induction indicate an impaired human AhR. J. Toxicol. Environ. Health B Crit. Rev. 9, 147e171.
Carlson, E.A., McCulloch, C., Koganti, A., Goodwin, S.B., Sutter, T.R., Silkworth, J.B., 2009. Divergent transcriptomic responses to aryl hydrocarbon receptor agonists between rat and human primary hepatocytes. Toxicol. Sci. 112, 257e272. http:// dx.doi.org/10.1093/toxsci/kfp200 kfp200 [pii].
Chia, N.-Y., Ng, H.-H., 2012. Stem cell genome-to-systems biology. Wiley Interdiscip. Rev. Syst. Biol. Med. 4, 39e49. http://dx.doi.org/10.1002/wsbm.151.
Dere, E., Lee, A.W., Burgoon, L.D., Zacharewski, T.R., 2011. Differences in TCDD- elicited gene expression profiles in human HepG2, mouse Hepa1c1c7 and rat H4IIE hepatoma cells. BMC Genomics 12, 193. http://dx.doi.org/10.1186/1471- 2164-12-193.
Denison, M.S., Soshilov, A.A., He, G., DeGroot, D.E., Zhao, B., 2011. Exactly the same but different: promiscuity and diversity in the molecular mechanisms of action of the aryl hydrocarbon (dioxin) receptor. Toxicol. Sci. 124, 1e22. http:// dx.doi.org/10.1093/toxsci/kfr218.
Dietrich, C., Kaina, B., 2010. The aryl hydrocarbon receptor (AhR) in the regulation of cell-cell contact and tumor growth. Carcinogenesis 31, 1319e1328. http:// dx.doi.org/10.1093/carcin/bgq028 bgq028 [pii].
Ellinger-Ziegelbauer, H., Gmuender, H., Bandenburg, A., Ahr, H.J., 2008. Prediction of a carcinogenic potential of rat hepatocarcinogens using toxicogenomics analysis of short-term in vivo studies. Mutat. Res. 637, 23e39. http://dx.doi.org/10.1016/ j.mrfmmm.2007.06.010.
Ellinger-Ziegelbauer, H., Stuart, B., Wahle, B., Bomann, W., Ahr, H.J., 2005. Com- parison of the expression profiles induced by genotoxic and nongenotoxic carcinogens in rat liver. Mutat. Res. 575, 61e84. http://dx.doi.org/10.1016/ j.mrfmmm.2005.02.004.
Fielden, M.R., Adai, A., Dunn, R.T., Olaharski, A., Searfoss, G., Sina, J., Aubrecht, J., Boitier, E., Nioi, P., Auerbach, S., Jacobson-Kram, D., Raghavan, N., Yang, Y., Kincaid, A., Sherlock, J., Chen, S.-J., Car, B., Predictive Safety Testing Consortium, Carcinogenicity Working Group, 2011. Development and evaluation of a genomic signature for the prediction and mechanistic assessment of non- genotoxic hepatocarcinogens in the rat. Toxicol. Sci. 124, 54e74. http:// dx.doi.org/10.1093/toxsci/kfr202.
Fielden, M.R., Brennan, R., Gollub, J., 2007. A gene expression biomarker provides early prediction and mechanistic assessment of hepatic tumor induction by nongenotoxic chemicals. Toxicol. Sci. 99, 90e100. http://dx.doi.org/10.1093/ toxsci/kfm156.
Flaveny, C.A., Murray, I.A., Perdew, G.H., 2010. Differential gene regulation by the human and mouse aryl hydrocarbon receptor. Toxicol. Sci. 114, 217e225. http:// dx.doi.org/10.1093/toxsci/kfp308 kfp308 [pii].
Fletcher, N., Wahlstrom, D., Lundberg, R., Nilsson, C.B., Nilsson, K.C., Stockling, K., Hellmold, H., Hakansson, H., 2005. 2,3,7,8-Tetrachlorodibenzo-p-dioxin (TCDD) alters the mRNA expression of critical genes associated with cholesterol metabolism, bile acid biosynthesis, and bile transport in rat liver: a microarray study. Toxicol. Appl. Pharmacol. 207, 1e24.
Forgacs, A.L., Burgoon, L.D., Lynn, S.G., LaPres, J.J., Zacharewski, T., 2010. Effects of TCDD on the expression of nuclear encoded mitochondrial genes. Toxicol. Appl. Pharmacol. 246, 58e65. http://dx.doi.org/10.1016/j.taap.2010.04.006. S0041- 008X(10)00133-X [pii].
Franc, M.A., Moffat, I.D., Boutros, P.C., Tuomisto, J.T., Tuomisto, J., Pohjanvirta, R., Okey, A.B., 2008. Patterns of dioxin-altered mRNA expression in livers of dioxin- sensitive versus dioxin-resistant rats. Arch. Toxicol. 82, 809e830. http:// dx.doi.org/10.1007/s00204-008-0303-0.
Furness, S.G., Whelan, F., 2009. The pleiotropy of dioxin toxicityexenobiotic misappropriation of the aryl hydrocarbon receptor's alternative physiological roles. Pharmacol. Ther. 124, 336e353. http://dx.doi.org/10.1016/j.pharm- thera.2009.09.004. S0163-7258(09)00187-9 [pii].
Gasiewicz, T.A., Henry, E.C., Collins, L.L., 2008. Expression and activity of aryl hy- drocarbon receptors in development and cancer. Crit. Rev. Eukaryot. Gene Expr. 18, 279e321, 4de8c9fe5b6af78b,714c550a3fb330d1 [pii].
George, C.L., Lightman, S.L., Biddie, S.C., 2011. Transcription factor interactions in genomic nuclear receptor function. Epigenomics 3, 471e485. http://dx.doi.org/ 10.2217/epi.11.66.
Hailey, J.R., Walker, N.J., Sells, D.M., Brix, A.E., Jokinen, M.P., Nyska, A., 2005. Clas- sification of proliferative hepatocellular lesions in harlan sprague-dawley rats chronically exposed to dioxin-like compounds. Toxicol. Pathol. 33, 165e174. http://dx.doi.org/10.1080/01926230590888324. TBE21PK0FLEJ66J7 [pii].
Harrill, J.A., Hukkanen, R.R., Lawson, M., Martin, G., Gilger, B., Soldatow, V., Lecluyse, E.L., Budinsky, R.A., Rowlands, J.C., Thomas, R.S., 2013. Knockout of the aryl hydrocarbon receptor results in distinct hepatic and renal phenotypes in rats and mice. Toxicol. Appl. Pharmacol. 272, 503e518. http://dx.doi.org/ 10.1016/j.taap.2013.06.024.
Heise, T., Schug, M., Storm, D., Ellinger-Ziegelbauer, H., Ahr, H.J., Hellwig, B., Rahnenfuhrer, J., Ghallab, A., Guenther, G., Sisnaiske, J., Reif, R., Godoy, P., Mielke, H., Gundert-Remy, U., Lampen, A., Oberemm, A., Hengstler, J.G., 2012. In vitro e in vivo correlation of gene expression alterations induced by liver carcinogens. Curr. Med. Chem. 19, 1721e1730.
Ikeda, H., Nishi, S., Sakai, M., 2004. Transcription factor Nrf2/MafK regulates rat placental glutathione S-transferase gene during hepatocarcinogenesis. Bio- chem.. J. 380, 515e521. http://dx.doi.org/10.1042/BJ20031948.
Jaramillo, M.C., Zhang, D.D., 2013. The emerging role of the Nrf2-Keap1 signaling pathway in cancer. Genes. Dev. 27, 2179e2191. http://dx.doi.org/10.1101/gad.225680.113.
Julien, E., Boobis, A.R., Olin, S.S., Ilsi Research Foundation Threshold Working Group, 2009. The key events dose-response framework: a cross-disciplinary mode-of- action based approach to examining dose-response and thresholds. Crit. Rev. Food. Sci. Nutr. 49, 682e689. http://dx.doi.org/10.1080/10408390903110692.
Kumar, M.B., Ramadoss, P., Reen, R.K., Vanden Heuvel, J.P., Perdew, G.H., 2001. The Q-rich subdomain of the human Ah receptor transactivation domain is required for dioxin-mediated transcriptional activity. J. Biol. Chem. 276, 42302e42310. http://dx.doi.org/10.1074/jbc.M104798200. M104798200 [pii].
Kumar, R., Wang, R.-A., Barnes, C.J., 2004. Coregulators and chromatin remodeling in transcriptional control. Mol. Carcinog. 41, 221e230. http://dx.doi.org/ 10.1002/mc.20056.
Kwak, M.K., Itoh, K., Yamamoto, M., Sutter, T.R., Kensler, T.W., 2001. Role of tran- scription factor Nrf2 in the induction of hepatic phase 2 and antioxidative enzymes in vivo by the cancer chemoprotective agent, 3H-1, 2-dimethiole-3- thione. Mol. Med. 7, 135e145.
Le Vee, M., Jouan, E., Fardel, O., 2010. Involvement of aryl hydrocarbon receptor in basal and 2,3,7,8-tetrachlorodibenzo-p-dioxin-induced expression of target genes in primary human hepatocytes. Toxicol. In Vitro 24, 1775e1781. http:// dx.doi.org/10.1016/j.tiv.2010.07.001.
Lee, K.C., Lee Kraus, W., 2001. Nuclear receptors, coactivators and chromatin: new approaches, new insights. Trends Endocrinol. Metab. 12, 191e197.
Lees, M.J., Whitelaw, M.L., 1999. Multiple roles of ligand in transforming the dioxin receptor to an active basic helix-loop-helix/PAS transcription factor complex with the nuclear protein Arnt. Mol. Cell. Biol. 19, 5811e5822.
Liby, K.T., Sporn, M.B., 2012. Synthetic oleanane triterpenoids: multifunctional drugs with a broad range of applications for prevention and treatment of chronic disease. Pharmacol. Rev. 64, 972e1003. http://dx.doi.org/10.1124/ pr.111.004846.
Lu, H., Cui, W., Klaassen, C.D., 2011. Nrf2 protects against 2,3,7,8-tetrachlorodibenzo- p-dioxin (TCDD)-induced oxidative injury and steatohepatitis. Toxicol. Appl. Pharmacol. 256, 122e135. http://dx.doi.org/10.1016/j.taap.2011.07.019.
Ma, Q., Baldwin, K.T., Renzelli, A.J., McDaniel, A., Dong, L., 2001. TCDD-inducible poly(ADP-ribose) polymerase: a novel response to 2,3,7,8-tetrachlorodibenzo- p-dioxin. Biochem. Biophys. Res. Commun. 289, 499e506. http://dx.doi.org/ 10.10 06/bbrc.20 01.5987.
Ma, Q., 2011. Influence of light on aryl hydrocarbon receptor signaling and conse- quences in drug metabolism, physiology and disease. Expert. Opin. Drug. Metab. Toxicol. 7, 1267e1293. http://dx.doi.org/10.1517/17425255.2011.614947.
Ma, Q., He, X., 2012. Molecular basis of electrophilic and oxidative defense: promises and perils of Nrf2. Pharmacol. Rev. 64, 1055e1081. http://dx.doi.org/ 10.1124/pr.110.004333.
Matthews, J., Gustafsson, J.A., 2006. Estrogen receptor and aryl hydrocarbon re- ceptor signaling pathways. Nucl. Recept. Signal 4, e016. http://dx.doi.org/ 10.1621/nrs.04016.
Matthews, J., Wihlen, B., Thomsen, J., Gustafsson, J.A., 2005. Aryl hydrocarbon receptor-mediated transcription: ligand-dependent recruitment of estrogen receptor alpha to 2,3,7,8-tetrachlorodibenzo-p-dioxin-responsive promoters. Mol. Cell Biol. 25, 5317e5328. http://dx.doi.org/10.1128/MCB.25.13.5317- 5328.2005, 25/13/5317 [pii].
Moffat, I.D., Boutros, P.C., Chen, H., Okey, A.B., Pohjanvirta, R., 2010. Aryl hydro- carbon receptor (AHR)-regulated transcriptomic changes in rats sensitive or resistant to major dioxin toxicities. BMC Genomics 11, 263. http://dx.doi.org/ 10.1186/1471-2164-11-263.
Nie, A.Y., McMillian, M., Parker, J.B., Leone, A., Bryant, S., Yieh, L., Bittner, A., Nelson, J., Carmen, A., Wan, J., Lord, P.G., 2006. Predictive toxicogenomics ap- proaches reveal underlying molecular mechanisms of nongenotoxic carcino- genicity. Mol. Carcinog. 45, 914e933. http://dx.doi.org/10.1002/mc.20205.NTP, 2006a. NTP technical report on the toxicology and carcinogenesis studies of 2,3,7,8-tetrachlorodibenzo-p-dioxin (TCDD) (CAS No. 1746-01-6) in female Harlan Sprague-Dawley rats (Gavage Studies). Natl. Toxicol. Program Tech. Rep. Ser. 4e232.
NTP, 2006b. NTP toxicology and carcinogenesis studies of 2,3,4,7,8- Pentachlorodibenzofuran (PeCDF) (CAS No. 57117-31-4) in female Harlan Sprague-Dawley rats (Gavage studies). Natl. Toxicol. Program Tech. Rep. Ser. 1e198.
NTP, 2006c. NTP toxicology and carcinogenesis studies of 3,30,4,40,5- pentachlorobiphenyl (PCB 126) (CAS No. 57465-28-8) in female Harlan Sprague-Dawley rats (Gavage Studies). Natl. Toxicol. Program Tech. Rep. Ser. 4e246.
NTP, 2006d. NTP technical report on the toxicology and carcinogenesis studies of 2,20,4,40,5,50-hexachlorobiphenyl (PCB 153) (CAS No. 35065-27-1) in female Harlan Sprague-Dawley rats (Gavage studies). Natl. Toxicol. Program Tech. Rep. Ser. 4E168.
NTP, 2006e. NTP toxicology and carcinogenesis studies of a binary mixture of 3,30 ,4,40 ,5-Pentachlorobiphenyl (PCB 126) (CAS No. 57465-28-8) and 2,20,4,40,5,50-Hexachlorobiphenyl (PCB 153) (CAS No. 35065-27-1) in female Harlan Sprague-Dawley rats (Gavage studies). Natl. Toxicol. Program Tech. Rep. Ser. 1E258.
NTP, 2006f. NTP toxicology and carcinogenesis studies of a mixture of 2,3,7,8- tetrachlorodibenzo-p-dioxin (TCDD) (CAS No. 1746-01-6), 2,3,4,7,8- pentachlorodibenzofuran (PeCDF) (CAS No. 57117-31-4), and 3,30 ,4,40 ,5- pentachlorobiphenyl (PCB 126) (CAS No. 57465-28-8) in female Harlan Sprague-Dawley rats (Gavage studies). Natl. Toxicol. Program Tech. Rep. Ser. 1E180.
NTP, 2010. Toxicology and carcinogenesis studies of 2,30 ,4,40 ,5-pentachlorobiphenyl (PCB 118) (CAS No. 31508-00-6) in female harlan Sprague-Dawley rats (gavage studies). Natl. Toxicol. Program. Tech. Rep. Ser. 1E174.
Osburn, W.O., Yates, M.S., Dolan, P.D., Chen, S., Liby, K.T., Sporn, M.B., Taguchi, K., Yamamoto, M., Kensler, T.W., 2008. Genetic or pharmacologic amplification of nrf2 signaling inhibits acute inflammatory liver injury in mice. Toxicol. Sci. 104, 218e227. http://dx.doi.org/10.1093/toxsci/kfn079.
Ovando, B.J., Ellison, C.A., Vezina, C.M., Olson, J.R., 2010. Toxicogenomic analysis of exposure to TCDD, PCB126 and PCB153: identification of genomic biomarkers of exposure to AhR ligands, BMC. Genomics 11, 583. http://dx.doi.org/10.1186/ 1471-2164-11-583, 1471-2164-11-583 [pii].
Ovando, B.J., Vezina, C.M., McGarrigle, B.P., Olson, J.R., 2006. Hepatic gene down- regulation following acute and subchronic exposure to 2,3,7,8- tetrachlorodibenzo-p-dioxin. Toxicol. Sci. 94, 428e438.
Partch, C.L., Gardner, K.H., 2010. Coactivator recruitment: a new role for PAS do- mains in transcriptional regulation by the bHLH-PAS family. J. Cell. Physiol. 223, 553e557. http://dx.doi.org/10.1002/jcp.22067.
Perissi, V., Rosenfeld, M.G., 2005. Controlling nuclear receptors: the circular logic of cofactor cycles. Nat. Rev. Mol. Cell. Biol. 6, 542e554. http://dx.doi.org/10.1038/ nrm1682.
Reen, R.K., Cadwallader, A., Perdew, G.H., 2002. The subdomains of the trans- activation domain of the aryl hydrocarbon receptor (AhR) inhibit AhR and es- trogen receptor transcriptional activity. Arch. Biochem. Biophys. 408, 93e102.
Rowlands, J.C., McEwan, I.J., Gustafsson, J.A., 1996. Trans-activation by the human aryl hydrocarbon receptor and aryl hydrocarbon receptor nuclear translocator proteins: direct interactions with basal transcription factors. Mol. Pharmacol. 50, 538e548.
Rowlands, J.C., Budinsky, R., Gollapudi, B., Novak, R., Abdelmegeed, M., Cukovic, D., Dombkowski, A., 2011. Transcriptional profiles induced by the Aryl hydrocarbon receptor agonists 2,3,7,8-tetrachlorodibenzo-p-dioxin, 2,3,7,8- tetrachlorodibenzofuran and 2,3,4,7,8-pentachlorodibenzofuran in primary rat hepatocytes. Chemosphere. http://dx.doi.org/10.1016/j.chemo- sphere.2011.06.026. S0045e6535(11)00669-2 [pii].
Sato, S., Shirakawa, H., Tomita, S., Tohkin, M., Gonzalez, F.J., Komai, M., 2013. The aryl hydrocarbon receptor and glucocorticoid receptor interact to activate human metallothionein 2A. Toxicol. Appl. Pharmacol. 273, 90e99. http://dx.doi.org/ 10.1016/j.taap.2013.08.017.
Shelton, P., Jaiswal, A.K., 2013. The transcription factor NF-E2-related factor 2 (Nrf2): a protooncogene? FASEB. J. 27, 414e423. http://dx.doi.org/10.1096/fj.12-217257.
Simon, T.W., Simons, S.S., Preston, R.J., Boobis, A.R., Cohen, S.M., Doerrer, N.G., Fenner-Crisp, P.A., McMullin, T.S., McQueen, C.A., Rowlands, J.C., RISK21 Dose- Response Subteam, 2014. The use of mode of action information in risk assessment: quantitative key events/dose-response framework for modeling the dose-response for key events. Crit. Rev. Toxicol. 44 (Suppl. 3), 17e43. http:// dx.doi.org/10.3109/10408444.2014.931925.
Soshilov, A., Denison, M.S., 2011. Ligand displaces heat shock protein 90 from overlapping binding sites within the aryl hydrocarbon receptor ligand-binding domain. J. Biol. Chem. 286, 35275e35282. http://dx.doi.org/10.1074/ jbc.M111.246439.
Tanaka, M., Itoh, T., Tanimizu, N., Miyajima, A., 2011. Liver stem/progenitor cells: their characteristics and regulatory mechanisms. J. Biochem. 149, 231e239. http://dx.doi.org/10.1093/jb/mvr001.
Tappenden, D.M., Hwang, H.J., Yang, L., Thomas, R.S., Lapres, J.J., 2013. The aryl- hydrocarbon receptor protein interaction network (AHR-PIN) as identified by tandem affinity purification (TAP) and mass spectrometry. J. Toxicol. 2013, 279829. http://dx.doi.org/10.1155/2013/279829.
Tsai, C.-C., Fondell, J.D., 2004. Nuclear receptor recruitment of histone-modifying enzymes to target gene promoters. Vitam. Horm. 68, 93e122. http:// dx.doi.org/10.1016/S0083-6729(04)68003-4.
van Delft, J.H.M., van Agen, E., van Breda, S.G.J., Herwijnen, M.H., Staal, Y.C.M., Kleinjans, J.C.S., 2005. Comparison of supervised clustering methods to discriminate genotoxic from non-genotoxic carcinogens by gene expression profiling. Mutat. Res. 575, 17e33. http://dx.doi.org/10.1016/ j.mrfmmm.2005.02.006.
Van den Berg, M., Birnbaum, L.S., Denison, M., De, V.M., Farland, W., Feeley, M., Fiedler, H., Hakansson, H., Hanberg, A., Haws, L., Rose, M., Safe, S., Schrenk, D., Tohyama, C., Tritscher, A., Tuomisto, J., Tysklind, M., Walker, N., Peterson, R.E., 2006. The 2005 world health organization reevaluation of human and mammalian toxic equivalency factors for dioxins and dioxin-like compounds. Toxicol. Sci. 93, 223e241.
Vezina, C.M., Walker, N.J., Olson, J.R., 2004. Subchronic exposure to TCDD, PeCDF, PCB126, and PCB153: effect on hepatic gene expression. Environ. Heal. Perspect. 112, 1636e1644.
Wang, L., He, X., Szklarz, G.D., Bi, Y., Rojanasakul, Y., Ma, Q., 2013. The aryl hydro- carbon receptor interacts with nuclear factor erythroid 2-related factor 2 to mediate induction of NAD(P)H:quinoneoxidoreductase 1 by 2,3,7,8-tetrachlorodibenzo-p-dioxin. Arch. Biochem. Biophys. 537, 31e38. http:// dx.doi.org/10.1016/j.abb.2013.06.001.
Watanabe, T., Suzuki, T., Natsume, M., Nakajima, M., Narumi, K., Hamada, S., Sakuma, T., Koeda, A., Oshida, K., Miyamoto, Y., Maeda, A., Hirayama, M., Sanada, H., Honda, H., Ohyama, W., Okada, E., Fujiishi, Y., Sutou, S., Tadakuma, A., Ishikawa, Y., Kido, M., Minamiguchi, R., Hanahara, I., Furihata, C., 2012. Discrimination of genotoxic and non-genotoxic hepatocarcinogens by statistical analysis based on gene expression profiling in the mouse liver as determined by quantitative real-time PCR. Mutat. Res. 747, 164e175. http:// dx.doi.org/10.1016/j.mrgentox.2012.04.011.
Yao, C.Q., Prokopec, S.D., Watson, J.D., Pang, R., P'ng, C., Chong, L.C., Harding, N.J., Pohjanvirta, R., Okey, A.B., Boutros, P.C., 2012. Inter-strain heterogeneity in rat hepatic transcriptomic responses to 2,3,7,8-tetrachlorodibenzo-p-dioxin (TCDD). Toxicol. Appl. Pharmacol. 260, 135e145. http://dx.doi.org/10.1016/ j.taap.2012.02.001.
Yates, M.S., Kensler, T.W., 2007. Keap1 eye on the target: chemoprevention of liver cancer. Acta Pharmacol. Sin. 28, 1331e1342. http://dx.doi.org/10.1111/j.1745- 7254.2007.00688.x.
Yates, M.S., Tauchi, M., Katsuoka, F., Flanders, K.C., Liby, K.T., Honda, T., Gribble, G.W., Johnson, D.A., Johnson, J.A., Burton, N.C., Guilarte, T.R., Yamamoto, M., Sporn, M.B., Kensler, T.W., 2007. Pharmacodynamic characterization of che- mopreventive triterpenoids as exceptionally potent inducers of Nrf2-regulated genes. Mol. Cancer Ther. 6, 154e162. http://dx.doi.org/10.1158/1535-7163.MCT- 06-0516.
Zhang, Q., Andersen, M.E., 2007. Dose response relationship in anti-stress gene regulatory networks. PLoS Comput. Biol. 3, e24. http://dx.doi.org/10.1371/ journal.pcbi.0030024.